Type: synthetic organic

Targets:
1. S1P1 receptor [S1PR1] (antagonist; pA2 7.8; human; PMID 26494861)
2. S1P3 receptor [S1PR3] (antagonist, selective; pA2 9.3; human; PMID 26494861)

Ligand: SPM-354